Source: MetaCyc pathway diagram

Processes:
1. dimethyl sulfoxide + H+ + NADH => NAD+ + H2O + dimethyl sulfide
   catalysed by: NADH-dependent dimethylsulfoxide reductase; dimethylsulfoxide reductase [cell outer membrane]

The pathway described above is: dimethyl sulfoxide degradation

Identifier: PWY-6050
